MNXR149186: cis-1,2-dihydroxy-1,2-dihydrodibenzothiophene:NAD+ oxidoreductase

Reaction: NADH (MNXM10) + H(+) (MNXM1) + 1,2-dihydroxydibenzothiophene (MNXM4218) = cis-1,2-dihydroxy-1,2-dihydrodibenzothiophene (MNXM736351) + NAD(+) (MNXM8)
Mass and charge balanced.
Compounds:
- NADH (MNXM10; chebi:57945), C21H27N7O14P2, charge -2, SMILES NC(=O)C1=CN([C@@H]2O[C@H](COP(=O)([O-])OP(=O)([O-])OC[C@H]3O[C@@H](N4C=NC5=C4N=CN=C5N)[C@H](O)[C@@H]3O)[C@@H](O)[C@H]2O)C=CC1
- H(+) (MNXM1; mnx:PROTON), H, charge 1, SMILES [H+]
- 1,2-dihydroxydibenzothiophene (MNXM4218; chebi:17212), C12H8O2S, charge 0, SMILES OC1=CC=C2SC3=C(C=CC=C3)C2=C1O
- cis-1,2-dihydroxy-1,2-dihydrodibenzothiophene (MNXM736351; chebi:16941), C12H10O2S, charge 0, SMILES O[C@@H]1C2=C(C=C[C@@H]1O)SC1=C2C=CC=C1
- NAD(+) (MNXM8; chebi:57540), C21H26N7O14P2, charge -1, SMILES NC(=O)C1=CC=C[N+]([C@@H]2O[C@H](COP(=O)([O-])OP(=O)([O-])OC[C@H]3O[C@@H](N4C=NC5=C4N=CN=C5N)[C@H](O)[C@@H]3O)[C@@H](O)[C@H]2O)=C1
EC numbers: 1.3.1.60 (dibenzothiophene dihydrodiol dehydrogenase)

The same reaction in each source database:
- MetaCyc 1.3.1.60-RXN: NAD+ + cis-1,2-dihydroxy-1,2-dihydrodibenzothiophene = H+ + NADH + 1,2-dihydroxydibenzothiophene
- Rhea 24188: cis-1,2-dihydroxy-1,2-dihydrodibenzothiophene + NAD(+) = 1,2-dihydroxydibenzothiophene + NADH + H(+)
- ModelSEED rxn03621 (cis-1,2-dihydroxy-1,2-dihydrodibenzothiophene:NAD+ oxidoreductase; R05310; dibenzothiophene dihydrodiol dehydrogenase): NAD + cis-1,2-Dihydroxy-1,2-dihydrodibenzothiophene = NADH + H+ + 1,2-Dihydroxydibenzothiophene
